Possible Homo sapiens genes, matched automatically to the figure's text: NLRP3

Caption: Autophagy plays a pivotal role in the degradation and clearance of the parasite Trypanosoma cruzi (T. cruzi) following macrophage infection. This pathway is regulated by NLRP3 which is an innate immune sensor that initiates inflammasome activation in response to pathogen- and damage-associated triggers. Loss of NLRP3 in macrophages leads to smaller autophagosomes and an inability to form autolysosomes after T. cruzi infection. This leads to accumulation of the parasite within the cell and poor clearance.
Paper: NLRP3 sets the table for a parasitic meal. Sushanth Kumar, et al. J Leukoc Biol. ;106(3):505-507. PMC7771911, F1
Pathway figure: NLRP3 regulates autophagy-mediated clearance of Trypanosoma cruzi
